Pathway figure: Potential mechanisms for reduced neurogenesis with aging
Paper: Of mice and men: neurogenesis, cognition and Alzheimer’s disease. Orly Lazarov, et al. Front Aging Neurosci. 2013;5:43. PMC3753540, F2

Caption: Potential mechanisms for reduced neurogenesis with aging. This figure depicts reported age-associated deficits or suppressive factors interfering with neurogenesis. It is unclear which is most prominent and is likely a combination of multiple factors. NSC, Neural stem cells; NPC, neural progenitor cells; X indicates a reduction in the indicated pathway.
